A biochemical reaction

[Equation]
D-Glycerate + NADP+ <=> 2-Hydroxy-3-oxopropanoate + NADPH + H+

[Compounds]
- NADPH (C00005, C21H30N7O17P3)
- NADP+ (C00006, C21H29N7O17P3)
- H+ (C00080, H)
- D-Glycerate (C00258, C3H6O4)
- 2-Hydroxy-3-oxopropanoate (C01146, C3H4O4)

[Substrate-product pairs]
- NADPH / NADP+ (RC00001)
- D-Glycerate / 2-Hydroxy-3-oxopropanoate (RC00099)

[Pathways]
- Glyoxylate and dicarboxylate metabolism (map00630)
- Metabolic pathways (map01100)

The reaction described above: (R)-glycerate:NADP+ oxidoreductase
KEGG reaction R01747

[Enzymes]
- 2-hydroxy-3-oxopropionate reductase (EC 1.1.1.60)

[Orthologs]
- 2-hydroxy-3-oxopropionate reductase (garR, glxR, K00042): E. coli glxR, garR

[Comment]
- NAD+ (see R01745)

[Cross-references]
- RHEA: 18844
